Ferrichrome-iron receptor (fhuA, b0150, UniProt P06971); also called Ferric hydroxamate receptor, Ferric hydroxamate uptake

Organism: Escherichia coli K-12 MG1655
Location: Cell outer membrane; Multi-pass membrane protein
General function: Involved in receptor activity
Specific function: This receptor binds the ferrichrome-iron ligand. It interacts with the tonB protein, which is responsible for energy coupling of the ferrichrome-promoted iron transport system. Acts as a receptor for bacteriophage T5 as well as T1, phi80 and colicin M. Binding of T5 triggers the opening of a high conductance ion channel. Can also transport the antibiotic albomycin

Metabolites
Ferrichrome; Ferrichrome minus Fe(III); Ferroxamine; Hydrogen ion

Gene Ontology
Component: cell part; membrane
Function: binding; cation binding; cation transmembrane transporter activity; di-, tri-valent inorganic cation transmembrane transporter activity; inorganic cation transmembrane transporter activity; ion binding; ion transmembrane transporter activity; iron ion binding; iron ion transmembrane transporter activity; metal ion binding; molecular transducer activity; receptor activity; siderophore-iron transmembrane transporter activity; signal transducer activity; substrate-specific transmembrane transporter activity; transition metal ion binding; transmembrane transporter activity; transporter activity
Process: establishment of localization; siderophore transport; transport

References
PMID 9278503, PMID 8617231, PMID 7515827, PMID 2823072, PMID 3079747, PMID 10850805, PMID 9856937, PMID 8202364, PMID 16738553, PMID 9865695